Relations of Homo sapiens MEF2C-AS2 in Comparative Toxicogenomics Database, through Pathway Commons

MEF2C-AS2 is affected by Aflatoxin B2 alpha [PMID 30157460].